A drug group

[Class]
* Antidiabetic agent
* DG02044  Hypoglycemics

The drug group described above: Sulfonamide hypoglycemic
KEGG drug group DG01790

[Members]
* Sulfonamide type sulfonylurea receptor agonist
* D00336  Glyburide (USP); Glibenclamide (JP17/INN)  <JP/US>
* D00271  Chlorpropamide (JP17/USP/INN)  <JP>
* DG00115  Tolbutamide
* D00380  Tolbutamide (JP17/USP/INN)  <US>
* D06177  Tolbutamide sodium, sterile
* D02427  Glibornuride (USAN/INN)
* D00379  Tolazamide (JAN/USP/INN)
* D02425  Carbutamide (INN)
* D00335  Glipizide (USP/INN)  <US>
* D02430  Gliquidone (INN)
* D01599  Gliclazide (JP17/INN)  <JP>
* D07117  Metahexamide (INN)
* D07118  Glisoxepide (INN)
* D00593  Glimepiride (JP17/USP/INN)  <JP/US>
* D00219  Acetohexamide (JP17/USP/INN)  <JP>
* D02428  Glisentide (INN)
* D02429  Glisolamide (INN)
* D01799  Glyclopyramide (JAN/INN)  <JP>
* D04354  Glyhexamide (USAN/INN)
* D04322  Gliamilide (USAN/INN)
* D02426  Glycyclamide (INN)
* D04355  Glyoctamide (USAN/INN)
* D04356  Glyparamide (USAN)
* D06186  Tolpyrramide (USAN/INN)
* D01356  Glymidine sodium (JAN/USAN/INN)
* D01210  Glybuzole (JAN/INN)
* D02431  Gliflumide (USAN)
* D02432  Glicetanile sodium (USAN)
* D02462  Glybuthiazol (INN)
* D02424  Glyprothiazol (INN)
